Organism: Homo sapiens
Source: DisGeNet, disease

Members (25):
- APOBEC3B, AREG, BAP1, BCL2, BCL2L1, CDKN2A, CEBPA, CSF3, DPYD, EGFR, FAT1, GPX1, GRP, MAL, MAPK1, MAPK3, PRAME, RAD51, RARB, STAT6, TGFA, TYMS, UROD, VEGFA, XRCC3

Category: Neck Neoplasms